Pathway figure: siRNA Knockdown of Ribosomal Protein Gene RPL19 Abrogates the Aggressive Phenotype of Human Prostate Cancer
Paper: siRNA Knockdown of Ribosomal Protein Gene RPL19 Abrogates the Aggressive Phenotype of Human Prostate Cancer. Alix Bee, et al. PLoS One. 2011;6(7):e22672. PMC3142177, F4

Caption: Analysis of genes modulated following RPL19 knockdown identified five interlinked pathways principally affected (Supporting Information ). Four of these include genes encoding MMP enzymes (A); the ICAM1-integrin complex (B); the NFκB complex (C) and PI3K regulation (D). This analysis confirmed several genes modulated by down-regulated expression of RPL19 to be interconnected, emphasizing the numerous pathways for cross-talk between apparently distinct biological processes.
